cobaltous chloride
Canis lupus familiaris, Comparative Toxicogenomics Database, MeSH C018021

Effects on cell and tissue processes:
- cobaltous chloride results in decreased cell population proliferation, in Breast, Tumor Cells, Cultured (PMID 28945747)
- cobaltous chloride results in increased cell population proliferation, in Breast, Cells, Cultured (PMID 28945747)
- [Diethylstilbestrol co-treated with Genistein] inhibits the reaction [cobaltous chloride results in increased cell population proliferation], in Breast, Cells, Cultured (PMID 28945747)
- Diethylstilbestrol inhibits the reaction [cobaltous chloride results in increased cell population proliferation], in Breast, Cells, Cultured (PMID 28945747)
- Diethylstilbestrol inhibits the reaction [[Genistein co-treated with cobaltous chloride] results in increased cell population proliferation], in Breast, Cells, Cultured (PMID 28945747)
- [Genistein co-treated with cobaltous chloride] results in increased cell population proliferation, in Breast, Cells, Cultured (PMID 28945747)
